2-anisidine
Ovis aries, Comparative Toxicogenomics Database, MeSH C003898

Interactions in context:
- PTGS2 protein results in increased oxidation of 2-anisidine (PMID 11890934)
